Model: How PP1 regulates the Wnt signaling pathway
Protein phosphatase 1 regulates assembly and function of the β-catenin degradation complex. Wen Luo, et al. EMBO J. 2007 Mar 21;26(6):1511-1521. PMC1829374, F7

Model: How PP1 regulates the Wnt signaling pathway. In the absence of Wnt (1), the axin/CKIα/GSK3 β-catenin degradation complex phosphorylates β-catenin, leading to its degradation. (2), in the presence of Wnt, PP1 activity on axin increases, either by (3) increased phosphatase activity, or by (4) inhibition of a PP1 inhibitor. Dephospho-axin assumes a conformation unfavorable for GSK3 binding (5), and hence only CKIα remains to phosphorylate β-catenin on ser 45. When PP1 activity decreases, axin is rephosphorylated (6), allowing GSK3 to bind, and degradation of β-catenin to resume.
